Reaction: S-methyl-5'-thioadenosine + N-(3-oxododecanoyl)-L-homoserine lactone + H(+) + a soluble [acyl-carrier protein] = S-adenosyl-L-methionine + O-(S-3-oxododecanoylpantetheine-4'-phosphoryl)-L-serine residue
Mass and charge balanced.
Compounds:
- S-methyl-5'-thioadenosine (MNXM1101977; chebi:17509), C11H15N5O3S, charge 0, SMILES CSC[C@H]1O[C@@H](N2C=NC3=C2N=CN=C3N)[C@H](O)[C@@H]1O
- N-(3-oxododecanoyl)-L-homoserine lactone (MNXM12333; chebi:44534), C16H27NO4, charge 0, SMILES CCCCCCCCCC(=O)CC(=O)N[C@H]1CCOC1=O
- H(+) (MNXM1; mnx:PROTON), H, charge 1, SMILES [H+]
- a soluble [acyl-carrier protein] (MNXM740695; metacycM:ACP), C14H25N3O8PS*2, charge -1, SMILES [*]N[C@@H](COP(=O)([O-])OCC(C)(C)[C@@H](O)C(=O)NCCC(=O)NCCS)C([*])=O
- S-adenosyl-L-methionine (MNXM1363767; chebi:59789), C15H23N6O5S, charge 1, SMILES C[S+](CC[C@H]([NH3+])C(=O)[O-])C[C@H]1O[C@@H](N2C=NC3=C2N=CN=C3N)[C@H](O)[C@@H]1O
- O-(S-3-oxododecanoylpantetheine-4'-phosphoryl)-L-serine residue (MNXM728598; chebi:78469), C26H45N3O10PS*2, charge -1, SMILES [*]N[C@@H](COP(=O)([O-])OCC(C)(C)[C@@H](O)C(=O)NCCC(=O)NCCSC(=O)CC(=O)CCCCCCCCC)C([*])=O

The same reaction in each source database:
- MetaCyc: S-adenosyl-L-methionine + a 3-oxododecanoyl-[acp] = a soluble [acyl-carrier protein] + S-methyl-5'-thioadenosine + PAI-1 + H+

Names: acyl-homoserine-lactone synthase
EC numbers: 2.3.1.184 (acyl-homoserine-lactone synthase)
Source identifiers: MetaCyc RXN-10023
MetaNetX MNXR151183
